suberin monomers biosynthesis

Source: MetaCyc pathway diagram

Identifier: PWY-1121

Processes:
1. phe => trans-cinnamate + ammonium
   catalysed by: EncP; phenylalanine/tyrosine ammonia-lyase; phenylalanine ammonia-lyase; PAL1
2. O2 + NADPH + trans-cinnamate + H+ => H2O + 4-coumarate + NADP+
   catalysed by: ATC4H [endoplasmic reticulum]
3. 4-coumarate + H+ + NADPH + O2 => H2O + NADP+ + trans-caffeate
   catalysed by: C3H [endoplasmic reticulum]
4. trans-caffeate + SAM => H+ + ferulate + SAH
   catalysed by: caffeate 3-O-methyltransferase; furaneol O-methyltransferase; phenylpropanoid/flavonoid O-methyltransferase (needs or is activated by Zn2+, Ca2+, Mg2+, Co2+) (inhibited by Cu2+); COMT; caffeate O-methyltransferase
5. ATP + ferulate + coenzyme A => AMP + diphosphate + feruloyl-CoA
   catalysed by: 4CL3; FerA; 4-coumarate coenzyme A ligase 1
6. trans-caffeate + ATP + coenzyme A => trans-caffeoyl-CoA + AMP + diphosphate
   catalysed by: 4-coumarate coenzyme A ligase 1; caffeate-CoA ligase; 4-coumarate--CoA ligase 1; cinnamate:CoA ligase [peroxisome]; FerA; 4CL2
7. SAM + trans-caffeoyl-CoA => H+ + feruloyl-CoA + SAH
   catalysed by: caffeoyl-CoA O-methyltransferase [multifunctional]; AT4G26220; caffeoyl-CoA 3-O methyltransferase; COMT; caffeoyl-CoA O-methyltransferase; phenylpropanoid/flavonoid O-methyltransferase (needs or is activated by Ca2+, Zn2+, Mg2+, Co2+) (inhibited by Cu2+)
8. feruloyl-CoA + tyramine <=> coenzyme A + H+ + N-feruloyltyramine
   catalysed by: tyramine N-hydroxycinnamoyltransferase (inhibited by Cu2+, Fe2+, Zn2+); tyramine N-hydroxycinnamoyltransferase (needs or is activated by ethanol) (inhibited by L-tyrosine benzyl ester); tyramine N-hydroxycinnamoyltransferase; tyramine hydroxycinnamoyltransferase (needs or is activated by Mn2+, Cu2+, Mg2+, Ca2+) (inhibited by Zn2+, Fe2+)
9. H2O + oleoyl-CoA => coenzyme A + oleate + H+
   catalysed by: acyl-CoA thioesterase 1, cytosolic; lauroyl-CoA thioesterase [multifunctional]; acyl-CoA thioesterase 4, proxisomal [peroxisome]; ZAP128 [mitochondrial matrix]
10. O2 + oleate + a reduced [NADPH-hemoprotein reductase] => an oxidized [NADPH-hemoprotein reductase] + 18-hydroxyoleate + H2O
   catalysed by: long-chain fatty acid ω-hydroxylase; Lcr; CYP86A1 [endoplasmic reticulum]
11. NADP+ + 18-hydroxyoleate => NADPH + 18-oxo-oleate + H+
   catalysed by: ω-hydroxyacid dehydrogenase; AT1G72970
12. H2O + 18-oxo-oleate + NADP+ => 2 H+ + NADPH + α,ω-9Z-octadecenedioate
13. coenzyme A + α,ω-9Z-octadecenedioate + ATP => ω-carboxy-(9Z)-octadec-9-enoyl-CoA + diphosphate + AMP
14. palmitoyl-CoA + H2O => H+ + palmitate + coenzyme A
   catalysed by: ZAP128 [mitochondrial matrix]; AT1G68890 [chloroplast]; acyl-CoA thioesterase 4, proxisomal [peroxisome]; lauroyl-CoA thioesterase [multifunctional]; acyl-CoA thioesterase 1, cytosolic
15. palmitate + a reduced [NADPH-hemoprotein reductase] + O2 => H2O + an oxidized [NADPH-hemoprotein reductase] + 16-hydroxypalmitate
   catalysed by: Lcr; long-chain fatty acid ω-hydroxylase
16. 16-hydroxypalmitate + ATP + coenzyme A => diphosphate + AMP + 16-hydroxypalmitoyl-CoA
   catalysed by: 16-hydroxypalmitoyl-CoA synthetase
17. O2 + NADPH + H+ + docosanoyl-CoA => 22-hydroxy-docosanoyl-CoA + H2O + NADP+
   catalysed by: very-long-chain fatty acid ω-hydroxylase [endoplasmic reticulum]
18. NADP+ + 22-hydroxy-docosanoyl-CoA => H+ + 22-oxo-docosanoyl-CoA + NADPH
19. NADP+ + H2O + 22-oxo-docosanoyl-CoA => 2 H+ + NADPH + 22-carboxy-docosanoyl-CoA
